Kit Receptor
Organism: Homo sapiens
Source: NetPath pathway

Members (117):
1. ABL1, ACTR2, AKT1, ATF2, BAD, BTK, CBL, CBLB, CD63, CD81, CD9, CDC42, CDK2, CLTC, CRK, CRKL, CSF2RB, DOK1, DOK2, DOK3, EIF4EBP1, ELK1, EP300, EPOR, EZR, FER, FES, FGR, FOXO1, FOXO3, FYB1, FYN, G3BP1, GAB2, GRAP, GRB10, GRB2, GRB7, GSK3A, GSK3B, GYS1, HCK, HRAS, IL2RG, IL7R, INPP5D, JAK2, JAK3, JUN, KIT
2. KITLG, LAT, LYN, MAD2L1, MAP2K1, MAP2K2, MAPK1, MAPK12, MAPK14, MAPK3, MAPK7, MAPK8, MATK, MITF, MLST8, MPDZ, MSN, MTOR, NFATC2, PAK1, PDPK1, PIK3CA, PIK3R1, PIK3R2, PLCG1, PLCG2, PRKCA, PRKCB, PTPN11, PTPN6, PTPRU, RAB7A, RAC1, RAC2, RAF1, RASA1, RDX, RELA, RHOA, RICTOR, RPS6, RPS6KA1, RPS6KB1, SH2B2, SH2B3, SH3KBP1, SHC1, SKAP2, SOCS1, SOCS4
3. SOCS5, SOCS6, SOS1, SPRED1, SPRED2, SRC, STAP1, STAT1, STAT3, STAT5A, STAT5B, TEC, TNFRSF10A, VAV1, WAS, WIPF1, YES1